Caption: Image Credit: Huang J. This image was created in BioRender (https://BioRender.com/zq0o7br).VEGF: vascular endothelial growth factor, ZO-1: zonula occludens-1, HIF-1a: hypoxia inducible factor 1-alpha, JNK: c-Jun N-terminal kinases, Ang/Tie2: angiopoietin/Tie2 receptor signaling pathway, DR: diabetic retinopathy, ME: macular edema, VH: vitreous hemorrhage, NAION: non-arteritic ischemic optic neuropathy, HbA1C: hemoglobin A1C, ROS: reactive oxygen species
Paper: The Benefits and Risks of Glucagon-Like Peptide-1 Receptor Agonists on Ocular Diseases: A Narrative Review. Alexander Muacevic, et al. Cureus. 2026 Feb 8;18(2). PMC12977824, F2
Pathway figure: Vascular and metabolic effects of GLP-1RA on the ocular system
